ornithine lipid biosynthesis

2 reactions in ModelSEED biochemistry, ordered through shared intermediates.

1. L-ornithine N-acyltransferase (rxn22899): Ornithine + (R)-3-Hydroxyacyl-[acyl-carrier protein] <=> ACP + LYSO-ORNITHINE-LIPIDS. EC 2.3.1.-, 2.3.2.30
2. lyso-ornithine lipid O-acyltransferase (rxn22900): Acyl-[acyl-carrier protein] + LYSO-ORNITHINE-LIPIDS <=> ACP + ORNITHINE-LIPIDS. EC 2.3.1.-, 2.3.1.270

Classes: Fatty Acid and Lipid Biosynthesis